Curated chemical-gene interactions, Comparative Toxicogenomics Database
Organism: Oryctolagus cuniculus

Interactions in context:
- [the compound co-treated with 2,4,5,2',5'-pentachlorobiphenyl co-treated with 2,3',4,4',5-pentachlorobiphenyl co-treated with 2,2',3',4,4',5-hexachlorobiphenyl co-treated with 2,4,5,2',4',5'-hexachlorobiphenyl co-treated with PCB 180] results in increased expression of CYP1A1 mRNA (PMID 15808785)
- [the compound co-treated with 2,4,5,2',5'-pentachlorobiphenyl co-treated with 2,3',4,4',5-pentachlorobiphenyl co-treated with 2,2',3',4,4',5-hexachlorobiphenyl co-treated with 2,4,5,2',4',5'-hexachlorobiphenyl co-treated with PCB 180] results in increased expression of CYP1B1 mRNA (PMID 15808785)
- [the compound co-treated with 2,4,5,2',5'-pentachlorobiphenyl co-treated with 2,3',4,4',5-pentachlorobiphenyl co-treated with 2,2',3',4,4',5-hexachlorobiphenyl co-treated with 2,4,5,2',4',5'-hexachlorobiphenyl co-treated with PCB 180] results in increased expression of HIF1A mRNA (PMID 15808785)
- [the compound co-treated with 2,4,5,2',5'-pentachlorobiphenyl co-treated with 2,3',4,4',5-pentachlorobiphenyl co-treated with 2,2',3',4,4',5-hexachlorobiphenyl co-treated with 2,4,5,2',4',5'-hexachlorobiphenyl co-treated with PCB 180] results in increased expression of KDR mRNA (PMID 15808785)
- [the compound co-treated with 2,4,5,2',5'-pentachlorobiphenyl co-treated with 2,3',4,4',5-pentachlorobiphenyl co-treated with 2,2',3',4,4',5-hexachlorobiphenyl co-treated with 2,4,5,2',4',5'-hexachlorobiphenyl co-treated with PCB 180] results in increased expression of PTGS2 mRNA (PMID 15808785)

Compound: 2,4,4'-trichlorobiphenyl (MeSH C081766)
